Curated chemical-gene interactions, Comparative Toxicogenomics Database
Organism: Rattus norvegicus

The compound results in increased expression of protein:
- Ddit3, Ern1 (PMID 39580065)

The compound results in increased cleavage of protein:
- Parp1 (PMID 39580065)

The compound results in increased activity of protein:
- Trpv1 (PMID 18172555)

Effects on cell and tissue processes:
- the compound affects amine metabolic process, in Schwann Cells, Cell Line, Transformed (PMID 39580065)
- [the compound affects amine metabolic process] which results in decreased abundance of Phosphorylcholine, in Schwann Cells, Cell Line, Transformed (PMID 39580065)
- [the compound affects amine metabolic process] which results in increased abundance of Choline, in Schwann Cells, Cell Line, Transformed (PMID 39580065)
- the compound affects amino acid metabolic process, in Schwann Cells, Cell Line, Transformed (PMID 39580065)
- [the compound affects amino acid metabolic process] which results in decreased abundance of Alanine, in Schwann Cells, Cell Line, Transformed (PMID 39580065)
- [the compound affects amino acid metabolic process] which results in decreased abundance of Aspartic Acid, in Schwann Cells, Cell Line, Transformed (PMID 39580065)
- [the compound affects amino acid metabolic process] which results in decreased abundance of Glutamic Acid, in Schwann Cells, Cell Line, Transformed (PMID 39580065)
- [the compound affects amino acid metabolic process] which results in decreased abundance of Glutamine, in Schwann Cells, Cell Line, Transformed (PMID 39580065)
- [the compound affects amino acid metabolic process] which results in decreased abundance of Inositol, in Schwann Cells, Cell Line, Transformed (PMID 39580065)
- [the compound affects amino acid metabolic process] which results in increased abundance of beta-Alanine, in Schwann Cells, Cell Line, Transformed (PMID 39580065)
- [the compound affects amino acid metabolic process] which results in increased abundance of Creatine, in Schwann Cells, Cell Line, Transformed (PMID 39580065)
- [the compound affects amino acid metabolic process] which results in increased abundance of Glycine, in Schwann Cells, Cell Line, Transformed (PMID 39580065)
- [the compound affects amino acid metabolic process] which results in increased abundance of Histidine, in Schwann Cells, Cell Line, Transformed (PMID 39580065)
- [the compound affects amino acid metabolic process] which results in increased abundance of Isoleucine, in Schwann Cells, Cell Line, Transformed (PMID 39580065)
- [the compound affects amino acid metabolic process] which results in increased abundance of Leucine, in Schwann Cells, Cell Line, Transformed (PMID 39580065)
- [the compound affects amino acid metabolic process] which results in increased abundance of Methionine, in Schwann Cells, Cell Line, Transformed (PMID 39580065)
- [the compound affects amino acid metabolic process] which results in increased abundance of Phenylalanine, in Schwann Cells, Cell Line, Transformed (PMID 39580065)
- [the compound affects amino acid metabolic process] which results in increased abundance of Threonine, in Schwann Cells, Cell Line, Transformed (PMID 39580065)
- [the compound affects amino acid metabolic process] which results in increased abundance of Tyrosine, in Schwann Cells, Cell Line, Transformed (PMID 39580065)
- [the compound affects amino acid metabolic process] which results in increased abundance of Valine, in Schwann Cells, Cell Line, Transformed (PMID 39580065)
- the compound affects amino acid transport, in Schwann Cells, Cell Line, Transformed (PMID 39580065)
- [the compound affects amino acid transport] which results in decreased secretion of Glutamine, in Schwann Cells, Cell Line, Transformed (PMID 39580065)
- [the compound affects amino acid transport] which results in decreased secretion of Glycine, in Schwann Cells, Cell Line, Transformed (PMID 39580065)
- [the compound affects amino acid transport] which results in decreased secretion of Histidine, in Schwann Cells, Cell Line, Transformed (PMID 39580065)
- [the compound affects amino acid transport] which results in decreased secretion of Leucine, in Schwann Cells, Cell Line, Transformed (PMID 39580065)
- [the compound affects amino acid transport] which results in decreased secretion of Methionine, in Schwann Cells, Cell Line, Transformed (PMID 39580065)
- [the compound affects amino acid transport] which results in decreased secretion of Pyrrolidonecarboxylic Acid, in Schwann Cells, Cell Line, Transformed (PMID 39580065)
- [the compound affects amino acid transport] which results in increased secretion of Alanine, in Schwann Cells, Cell Line, Transformed (PMID 39580065)
- [the compound affects amino acid transport] which results in increased secretion of Glutamic Acid, in Schwann Cells, Cell Line, Transformed (PMID 39580065)
- [the compound affects amino acid transport] which results in increased secretion of Phenylalanine, in Schwann Cells, Cell Line, Transformed (PMID 39580065)
- [the compound affects amino acid transport] which results in increased secretion of Valine, in Schwann Cells, Cell Line, Transformed (PMID 39580065)
- the compound affects carbohydrate transport, in Schwann Cells, Cell Line, Transformed (PMID 39580065)
- [the compound affects carbohydrate transport] which results in decreased secretion of Glucose, in Schwann Cells, Cell Line, Transformed, Extracellular Fluid (PMID 39580065)
- [the compound affects carbohydrate transport] which results in increased secretion of Inositol, in Schwann Cells, Cell Line, Transformed (PMID 39580065)
- the compound affects carboxylic acid metabolic process, in Schwann Cells, Cell Line, Transformed (PMID 39580065)
- [the compound affects carboxylic acid metabolic process] which results in decreased abundance of Citric Acid, in Schwann Cells, Cell Line, Transformed (PMID 39580065)
- [the compound affects carboxylic acid metabolic process] which results in decreased abundance of Fumarates, in Schwann Cells, Cell Line, Transformed (PMID 39580065)
- [the compound affects carboxylic acid metabolic process] which results in increased abundance of Lactic Acid, in Schwann Cells, Cell Line, Transformed (PMID 39580065)
- the compound affects carboxylic acid transport, in Schwann Cells, Cell Line, Transformed (PMID 39580065)
- [the compound affects carboxylic acid transport] which results in increased secretion of alpha-keto-beta-methylvaleric acid, in Schwann Cells, Cell Line, Transformed (PMID 39580065)
- [the compound affects carboxylic acid transport] which results in increased secretion of alpha-ketoisocaproic acid, in Schwann Cells, Cell Line, Transformed (PMID 39580065)
- [the compound affects carboxylic acid transport] which results in increased secretion of alpha-ketoisovalerate, in Schwann Cells, Cell Line, Transformed (PMID 39580065)
- [the compound affects carboxylic acid transport] which results in increased secretion of Lactic Acid, in Schwann Cells, Cell Line, Transformed (PMID 39580065)
- the compound results in decreased cellular metabolic process, in Schwann Cells, Cell Line, Transformed (PMID 39580065)
- the compound affects cellular respiration, in Schwann Cells, Cell Line, Transformed (PMID 39580065)
- the compound affects fatty acid metabolic process, in Schwann Cells, Cell Line, Transformed (PMID 39580065)
- [the compound affects fatty acid metabolic process] which results in increased abundance of Fatty Acids, Unsaturated, in Schwann Cells, Cell Line, Transformed (PMID 39580065)
- the compound affects nucleotide metabolic process, in Schwann Cells, Cell Line, Transformed (PMID 39580065)
- [the compound affects nucleotide metabolic process] which results in decreased abundance of NAD, in Schwann Cells, Cell Line, Transformed (PMID 39580065)
- the compound affects phospholipid metabolic process, in Schwann Cells, Cell Line, Transformed (PMID 39580065)
- [the compound affects phospholipid metabolic process] which results in increased abundance of Glycerylphosphorylcholine, in Schwann Cells, Cell Line, Transformed (PMID 39580065)
- [the compound affects phospholipid metabolic process] which results in increased abundance of Sphingomyelins, in Schwann Cells, Cell Line, Transformed (PMID 39580065)
- the compound affects pyrimidine nucleotide metabolic process, in Schwann Cells, Cell Line, Transformed (PMID 39580065)
- [the compound affects pyrimidine nucleotide metabolic process] which results in decreased abundance of Uridine Diphosphate, in Schwann Cells, Cell Line, Transformed (PMID 39580065)
- [the compound affects pyrimidine nucleotide metabolic process] which results in decreased abundance of Uridine Diphosphate N-Acetylgalactosamine, in Schwann Cells, Cell Line, Transformed (PMID 39580065)
- [the compound affects pyrimidine nucleotide metabolic process] which results in decreased abundance of Uridine Diphosphate N-Acetylglucosamine, in Schwann Cells, Cell Line, Transformed (PMID 39580065)
- [the compound affects pyrimidine nucleotide metabolic process] which results in decreased abundance of Uridine Triphosphate, in Schwann Cells, Cell Line, Transformed (PMID 39580065)
- the compound affects taurine metabolic process, in Schwann Cells, Cell Line, Transformed (PMID 39580065)
- [the compound affects taurine metabolic process] which results in increased abundance of Taurine, in Schwann Cells, Cell Line, Transformed (PMID 39580065)

Compound: Carticaine (MeSH D002355)
